Pathway figure: Schematic representation of the ergosterol biosynthetic pathway in C
Paper: Facultative Sterol Uptake in an Ergosterol-Deficient Clinical Isolate of Candida glabrata Harboring a Missense Mutation in ERG11 and Exhibiting Cross-Resistance to Azoles and Amphotericin B. Claire M. Hull, et al. Antimicrob Agents Chemother. 2012 Aug;56(8):4223-4232. PMC3421581, F1
Candidate Homo sapiens genes, from OCR of the figure and alias matching: KCNH6, MSMO1, ERG

Caption: Schematic representation of the ergosterol biosynthetic pathway in C. glabrata showing the structure of sterols used in the present study. (A) Classical pathway; (B) sterol intermediates that accumulate following azole inhibition of sterol 14α-demethylase (ERG11 protein); (C) end product ergosterol, the binding target of polyene antifungals; (D) cholesterol and related sterol intermediates.
